Organism: Desulfovibrio desulfuricans (strain ATCC 27774 / DSM 6949 / MB)

Sub-pathway: (S)-dihydroorotate from bicarbonate
Step 1 of 3: Carbamoyl phosphate synthase small chain, gene carA (Ddes_1097), UniProt B8IZS6, EC 6.3.5.5
  hydrogencarbonate + L-glutamine + 2 ATP + H2O = carbamoyl phosphate + L-glutamate + 2 ADP + phosphate + 2 H(+) [RHEA:18633]
  L-glutamine + H2O = L-glutamate + NH4(+) [RHEA:15889]
  Evidence for the pathway: by sequence model
Step 2 of 3: Aspartate carbamoyltransferase catalytic subunit, gene pyrB (Ddes_1871), UniProt B8J2A8, EC 2.1.3.2
  carbamoyl phosphate + L-aspartate = N-carbamoyl-L-aspartate + phosphate + H(+) [RHEA:20013]
  Function: Catalyzes the condensation of carbamoyl phosphate and aspartate to form carbamoyl aspartate and inorganic phosphate, the committed step in the de novo pyrimidine nucleotide biosynthesis pathway.
  Evidence for the pathway: by sequence model

Pathway: UMP biosynthesis via de novo pathway (pyrimidine metabolism) in Desulfovibrio desulfuricans (strain ATCC 27774 / DSM 6949 / MB).
